Organism: Homo sapiens
Source: CancerGeneCensus, chr band

Members (4):
FOXO4, MED12, NONO, ZMYM3

Category: Xq13.1